Mercury
Perna viridis, Comparative Toxicogenomics Database, MeSH D008628

Mercury results in increased activity of protein:
- CAT, GSR (PMID 18329067)
